Type: phenotype
Organism: Homo sapiens

Curated causal relations that act on it:
ABCA7 (Phospholipid-transporting ATPase ABCA7) up-regulates [this phenotype] (indirect).
  Evidence (PMID 27472885; Homo sapiens): Together these results indicate that ABCA7 mediates phagocytic clearance of amyloid-β in the brain, and reveal a mechanism by which loss of function of ABCA7 increases the susceptibility to AD.

FCAR (Immunoglobulin alpha Fc receptor) up-regulates [this phenotype] (indirect).
  Evidence (PMID 30766540; Homo sapiens): IgA-mediated immune effector responses such as [this phenotype], antibody-dependent cell-mediated cytotoxicity, respiratory burst and cytokine release are mediated through FcalphaRI (CD89), an IgA-specific receptor that is expressed on monocytes, eosinophils, neutrophils and macrophages

IL10RA (Interleukin-10 receptor subunit alpha) up-regulates [this phenotype] (indirect).
  Evidence (PMID 22933625): Recent findings have shown that IL-10 stimulation of macrophages isolated from skeletal muscles increases the phagocytic activity of macrophages
  Evidence (PMID 19837374): Treatment of monocytes with IL-10 as compared to IL-15 resulted in a two-fold greater level of [this phenotype] and binding of latex beads. In summary, IL-10, in comparison to IL-15, induces greater macrophage endocytic function

MEGF10 (Multiple epidermal growth factor-like domains protein 10) up-regulates [this phenotype] (indirect).
  Evidence (PMID 28526325; Homo sapiens): Our results indicate that MEGF10 may be responsible for phagocytic activity targeted toward unwanted substances such as amyloid in cholinergic and glutamatergic neurons.

Regulated entity: Phagocytosis
Identifier: SIGNOR-PH97